phloxine
Rattus norvegicus, Comparative Toxicogenomics Database, MeSH C085059

Phloxine results in decreased activity of protein:
- Cyp19a1 (PMID 18310892)
